Pathway: UMP biosynthesis via salvage pathway
Organism: Borrelia turicatae (strain 91E135)

Class: Pyrimidine metabolism

Sub-pathway: UMP from uridine
Step 1 of 1: Uridine kinase, gene udk (BT0015), UniProt A1QYG8, EC 2.7.1.48
  uridine + ATP = UMP + ADP + H(+) [RHEA:16825]
  cytidine + ATP = CMP + ADP + H(+) [RHEA:24674]
  Location: Cytoplasm
  Evidence for the pathway: by sequence model
